Escherichia coli serotype O:50 O antigen biosynthesis (MetaCyc pathway; reactions matched in BKMS-react)

1. UDP-N-acetyl-alpha-D-glucosamine + ditrans,octacis-undecaprenyl phosphate = UMP + N-acetyl-alpha-D-glucosaminyl-diphospho-ditrans,octacis-undecaprenol
   enzyme: UDP-N-acetylglucosamine-undecaprenyl-phosphate N-acetylglucosaminephosphotransferase (EC 2.7.8.33) [Escherichia coli K-12 wecA; Bacillus subtilis subsp. subtilis str. 168 tagO]
   note: natural substrates
   ids: KEGG R08856; MetaCyc GLCNACPTRANS-RXN; BRENDA BR49478
2. dTDP-beta-L-rhamnose + alpha-D-GlcNAc-PP-Und = beta-L-Rha-(1rarr4)-alpha-D-GlcNAc-PP-Und + dTDP + H+
   enzyme:  (EC 2.4.1)
   note: natural substrates
   ids: MetaCyc RXN-21869
3. dTDP-beta-L-rhamnose + beta-L-Rha-(1rarr4)-alpha-D-GlcNAc-PP-Und = alpha-L-Rha-(1rarr3)-beta-L-Rha-(1rarr4)-alpha-D-GlcNAc-PP-Und + dTDP + H+
   enzyme:  (EC 2.4.1)
   note: natural substrates
   ids: MetaCyc RXN-22288
4. dTDP-beta-L-rhamnose + alpha-L-Rha-(1rarr3)-beta-L-Rha-(1rarr4)-alpha-D-GlcNAc-PP-Und = alpha-L-Rha-(1rarr2)-alpha-L-Rha-(1rarr3)-beta-L-Rha-(1rarr4)-alpha-D-GlcNAc-PP-Und + dTDP + H+
   enzyme:  (EC 2.4.1)
   note: natural substrates
   ids: MetaCyc RXN-22289
5. alpha-L-Rha-(1rarr2)-alpha-L-Rha-(1rarr3)-beta-L-Rha-(1rarr4)-alpha-D-GlcNAc-PP-Und + H+ = alpha-L-Rha-(1rarr2)-alpha-L-Rha-(1rarr3)-beta-L-Rha-(1rarr4)-alpha-D-GlcNAc-PP-Und + H+
   enzyme: no enzyme assigned
   note: natural substrates
   ids: MetaCyc RXN-22293
6. alpha-L-Rha-(1rarr2)-alpha-L-Rha-(1rarr3)-beta-L-Rha-(1rarr4)-alpha-D-GlcNAc-PP-Und = Escherichia coli serotype O:50 O antigen + di-trans,octa-cis-undecaprenyl diphosphate + H+
   enzyme:  (EC 2.4.99)
   note: natural substrates, protein
   ids: MetaCyc RXN-22294
Gene names in square brackets are Swiss-Prot proteins with that EC number.